Organism: Salmonella paratyphi A (strain AKU_12601)

Member: 7-cyano-7-deazaguanine synthase, gene queC (SSPA2109), UniProt B5BD76, EC 6.3.4.20
  7-carboxy-7-carbaguanine + NH4(+) + 2 ATP => 7-cyano-7-carbaguanine + 2 AMP + 2 diphosphate + 2 H(+) [RHEA:27982]
  7-carboxy-7-carbaguanine + ATP + H(+) => 7-carboxyadenylyl-7-carbaguanine + diphosphate [RHEA:85175]
  7-carboxyadenylyl-7-carbaguanine + NH4(+) => 7-amido-7-carbaguanine + AMP + 2 H(+) [RHEA:85179]
  7-amido-7-carbaguanine + ATP => 7-iminomethyladenylyl-7-carbaguanine + diphosphate [RHEA:85183]
  7-iminomethyladenylyl-7-carbaguanine => 7-cyano-7-carbaguanine + AMP + H(+) [RHEA:85187]
  Cofactors: Zn(2+)
  Evidence for the pathway: by sequence model

Pathway: 7-cyano-7-deazaguanine biosynthesis (purine metabolism) in Salmonella paratyphi A (strain AKU_12601).
